Organism: Homo sapiens

Regulation collected from pathway and interaction resources:
- MAP3K1 (Mitogen-activated protein kinase kinase kinase 1) acts on [this gene product] [PhosphoPoint, SPIKE; PMID 14743216, 17145710]
- AR (Androgen receptor) regulates transcription of [this gene product] [HTRIdb; PMID 20610535]
- Binding partners, no direction known: SH3GL3 [HPRD, Lit-BM-17, SPIKE; PMID 16169070, 21900206, 16713569]

Intercellular roles and location: ecm, intracellular

Target: RPL35A
Identifier: P18077
Protein name: Large ribosomal subunit protein eL33